Drug: Iodixanol (JAN/USP/INN)
KEGG drug D01474
Also called: Visipaque (TN)

Properties
Formula: C35H44I6N6O15
Exact mass: 1549.7133
Mol weight: 1550.18

Efficacy
Diagnostic aid (radiopaque medium)

Interactions
DDI search

Classification
Anatomical Therapeutic Chemical (ATC) classification > V VARIOUS > V08 CONTRAST MEDIA > V08A X-RAY CONTRAST MEDIA, IODINATED > V08AB Watersoluble, nephrotropic, low osmolar X-ray contrast media > V08AB09 Iodixanol
Therapeutic category of drugs in Japan > 7  Agents not mainly for therapeutic purpose > 72  Intracorporeal diagnostic agents > 721  X-ray contrast media > 7219  Others
New drug approvals in Japan [br08318.html] > Drugs with new active ingredients

Comment
Therapeutic category: 7219
ATC code: V08AB09
Product: D01474<JP/US>

Cross-references
CAS: 92339-11-2
PubChem: 7848537
LigandBox: D01474
NIKKAJI: J33.147C
